Enzyme: trimethylamine---corrinoid protein Co-methyltransferase
EC 2.1.1.250
Class: Transferases > Transferring one-carbon groups > Methyltransferases
Systematic name: trimethylamine:5-hydroxybenzimidazolylcobamide Co-methyltransferase
Also called: mttB (gene name); trimethylamine methyltransferase

## Reaction
* trimethylamine + a [Co(I) trimethylamine-specific corrinoid protein] = a [methyl-Co(III) trimethylamine-specific corrinoid protein] + dimethylamine

## Reactions in KEGG
* Trimethylamine + Coenzyme M <=> 2-(Methylthio)ethanesulfonate + Dimethylamine (R09124)
* Trimethylamine + Co(I) corrinoid protein <=> Dimethylamine + Methyl-Co(III) corrinoid protein (R10016)

## Substrates
* trimethylamine; [Co(I) trimethylamine-specific corrinoid protein]

## Products
* [methyl-Co(III) trimethylamine-specific corrinoid protein]; dimethylamine

## Pathways
* Methane metabolism (map00680)
* Microbial metabolism in diverse environments (map01120)

## Comment
* The enzyme, which catalyses the transfer of a methyl group from trimethylamine to a trimethylamine-specific corrinoid protein (MttC), is involved in methanogenesis from trimethylamine. The enzyme contains the unusual amino acid pyrrolysine [2]. Methylation of the corrinoid protein requires the central cobalt to be in the Co(I) state. During methylation the cobalt is oxidized to the Co(III) state. The methylated corrinoid protein is substrate for EC 2.1.1.247, methylated methylamine-specific corrinoid protein:coenzyme M methyltransferase.

## Orthologs
* trimethylamine---corrinoid protein Co-methyltransferase (mttB, K14083)

## History
* EC 2.1.1.250 created 2012

## References
* Ferguson DJ Jr and Krzycki JA. Reconstitution of trimethylamine-dependent coenzyme M methylation with the trimethylamine corrinoid protein and the isozymes of methyltransferase II from Methanosarcina barkeri. J Bacteriol 179:846-52 (1997) PMID:9006042
* Krzycki JA. Function of genetically encoded pyrrolysine in corrinoid-dependent methylamine methyltransferases. Curr Opin Chem Biol 8:484-91 (2004) PMID:15450490
